Regulator: midostaurin
Type: chemical
Organism: Homo sapiens
Identifier: CHEBI:63452

Targets:
- midostaurin (chemical) down-regulates the activity of FGR by chemical inhibition. PMID 30069632
- midostaurin (chemical) down-regulates the activity of FLT3 by chemical inhibition. PMID 12124173, PMID 22037378
- midostaurin (chemical) down-regulates the activity of KDR by chemical inhibition. PMID 16969355
- midostaurin (chemical) down-regulates the activity of KIT by chemical inhibition. PMID 22037378
- midostaurin (chemical) down-regulates the activity of PRKCA by chemical inhibition. PMID 16969355